Candidate Homo sapiens genes, from OCR of the figure and alias matching: TLR4, MYD88, BTK, CD40, IRF3, TLR3

Caption: Schematic of crosstalk between TLR pathway and MHC molecules. (A) The traditional view of TLR signaling which holds that TLR ligation initiates several signaling cascades within the cell that drive the production of type I IFNs and pro-inflammatory cytokines that are essential for both innate and adaptive immune responses resulting in pathogen clearance. (B) Recent evidence has shown that a second pathway involving crosstalk between the TLR pathway and MHC pathway is initiated. This crosstalk results in the formation the Btk-CD40-MHC class II signaling complex at the endosome that enhances TLR-driven cytokine production. Ligation of TLRs also results in the inhibition of MARCH-1-mediated ubiquitination and degradation of MHC class II molecules, potentially increasing the pool of intracellular MHC class II molecules available to form the MHC-Btk signalosome at the endosome.
Paper: TLR-induced activation of Btk – Role for endosomal MHC class II molecules revealed. Joan Ní Gabhann, et al. Cell Res. 2011 Jul;21(7):998-1001. PMC3193487, F1
Pathway figure: Schematic of crosstalk between TLR pathway and MHC molecules
